3,5-Dichloro-L-tyrosine
KEGG compound C03347

[Properties]
- Formula: C9H9Cl2NO3
- Exact mass: 248.9959
- Mol weight: 250.0787

[Cross-references]
- PubChem: 6189
- ChEBI: 28016
- PDB-CCD: 2LT[PDBj]
- NIKKAJI: J1.419.730C
